Pathway: ubiquinone biosynthesis
Organism: Shewanella putrefaciens (strain CN-32 / ATCC BAA-453)

Class: Cofactor biosynthesis

Member: 4-hydroxybenzoate octaprenyltransferase, gene ubiA (Sputcn32_3372), UniProt A4YAV1, EC 2.5.1.39
  all-trans-octaprenyl diphosphate + 4-hydroxybenzoate = 4-hydroxy-3-(all-trans-octaprenyl)benzoate + diphosphate [RHEA:27782]
  Cofactors: Mg(2+)
  Location: Cell inner membrane; Multi-pass membrane protein
  Function: Catalyzes the prenylation of para-hydroxybenzoate (PHB) with an all-trans polyprenyl group. Mediates the second step in the final reaction sequence of ubiquinone-8 (UQ-8) biosynthesis, which is the condensation of the polyisoprenoid side chain with PHB, generating the first membrane-bound Q intermediate 3-octaprenyl-4-hydroxybenzoate.
  Evidence for the pathway: by sequence model
Member: 3-octaprenyl-4-hydroxybenzoate carboxy-lyase, gene ubiD (Sputcn32_3352), UniProt A4YAT1, EC 4.1.1.98
  a 4-hydroxy-3-(all-trans-polyprenyl)benzoate + H(+) = a 2-(all-trans-polyprenyl)phenol + CO2 [RHEA:41680]
  Cofactors: prenylated FMN, Mn(2+)
  Location: Cell membrane; Peripheral membrane protein
  Evidence for the pathway: by sequence model
Member: Ubiquinone/menaquinone biosynthesis C-methyltransferase UbiE, gene ubiE (Sputcn32_0506), UniProt A4Y2Q5, EC 2.1.1.163, 2.1.1.201
  a 2-demethylmenaquinol + S-adenosyl-L-methionine = a menaquinol + S-adenosyl-L-homocysteine + H(+) [RHEA:42640]
  a 2-methoxy-6-(all-trans-polyprenyl)benzene-1,4-diol + S-adenosyl-L-methionine = a 5-methoxy-2-methyl-3-(all-trans-polyprenyl)benzene-1,4-diol + S-adenosyl-L-homocysteine + H(+) [RHEA:28286]
  Function: Methyltransferase required for the conversion of demethylmenaquinol (DMKH2) to menaquinol (MKH2) and the conversion of 2-polyprenyl-6-methoxy-1,4-benzoquinol (DDMQH2) to 2-polyprenyl-3-methyl-6-methoxy-1,4-benzoquinol (DMQH2).
  Evidence for the pathway: by sequence model
Member: Ubiquinone biosynthesis O-methyltransferase, gene ubiG (Sputcn32_2071), UniProt A4Y759, EC 2.1.1.222, 2.1.1.64
  a 3-demethylubiquinol + S-adenosyl-L-methionine = a ubiquinol + S-adenosyl-L-homocysteine + H(+) [RHEA:44380]
  a 3-(all-trans-polyprenyl)benzene-1,2-diol + S-adenosyl-L-methionine = a 2-methoxy-6-(all-trans-polyprenyl)phenol + S-adenosyl-L-homocysteine + H(+) [RHEA:31411]
  Evidence for the pathway: by sequence model
Regulator: Probable protein kinase UbiB, gene ubiB (Sputcn32_0504), UniProt A4Y2Q3, EC 2.7.-.-
  Location: Cell inner membrane; Multi-pass membrane protein
  Function: Is probably a protein kinase regulator of UbiI activity which is involved in aerobic coenzyme Q (ubiquinone) biosynthesis.
